One subsystem of Published model mus_musculus, a genome-scale metabolic model of an organism that the file does not name: 2 reactions.
The model file names no subsystems; reactions are grouped by the subsystem or pathway that their identifiers have in BiGG, VMH, KEGG or MetaCyc, so a group may be only a fragment of its pathway.

1. 3'-Phospho-5'-adenylyl sulfate 3'(2')-phosphohydrolase
   H2O + 3'-Phosphoadenylyl sulfate => Adenylyl sulfate  (cytosol)

2. Sulfite:oxygen oxidoreductase
   H2O_mt [cytosol] + Oxygen_mt [cytosol] + Sulfite_mt [mitochondria] => H2O2_mt [mitochondria] + Sulfate_mt [mitochondria]

Subsystem: Sulfur metabolism